Elp6 mouse PMID:30097576
Organism: Mus musculus
Type: Gene Ontology causal activity model

Activities:
1. activity of Elp6 [mutant phenotype: PMID 30097576]
   occurs in: Purkinje cell [PMID 30097576]
   is causally upstream of or within neuron apoptotic process [mutant phenotype: PMID 30097576]

2. activity of Elp6 [mutant phenotype: PMID 30097576]
   occurs in: cerebellum [PMID 30097576]
   is causally upstream of or within inflammasome-mediated signaling pathway [mutant phenotype: PMID 30097576]

3. activity of Elp6 [mutant phenotype: PMID 30097576]
   is causally upstream of or within translation [mutant phenotype: PMID 30097576]

4. activity of Elp6 [mutant phenotype: PMID 30097576]
   is causally upstream of or within protein folding [mutant phenotype: PMID 30097576]

5. activity of Elp6 [mutant phenotype: PMID 30097576]
   is causally upstream of or within cellular response to stress [mutant phenotype: PMID 30097576]

6. activity of Elp6 [mutant phenotype: PMID 30097576]
   is causally upstream of or within behavior [mutant phenotype: PMID 30097576]

7. activity of Elp6 [mutant phenotype: PMID 30097576]
   is causally upstream of or within neuromuscular process controlling balance [mutant phenotype: PMID 30097576]

8. activity of Elp6 [mutant phenotype: PMID 30097576]
   is causally upstream of or within locomotory behavior [mutant phenotype: PMID 30097576]

9. activity of Elp6 [mutant phenotype: PMID 30097576]
   is causally upstream of or within motor behavior [mutant phenotype: PMID 30097576]

10. activity of Elp6 [mutant phenotype: PMID 30097576]
   is causally upstream of or within neuromuscular process [mutant phenotype: PMID 30097576]

Gene products: Elp6